tau tubulin kinase 1
Class: enzyme
Family: Tau tubulin kinase (TTBK) family
Genes: human TTBK1; mouse Ttbk1; rat Ttbk1

Ligands:
AMG28 (inhibitor, inhibition; pIC50 6.7; human; PMID 33944571)